A drug

## Properties
  Type: Gene therapy product

## Efficacy
  Bleeding suppressant

## Diseases
  Hemophilia B, congenital Factor IX deficiency

## Targets
  F9

## Pathways of the targets
  Complement and coagulation cascades (hsa04610)

## Class
  Blood modifier agent
  DG02016  Hemostatics
  DG02014  Blood coagulation accelerant
  DG02013  Blood coagulation factor

This drug is Etranacogene dezaparvovec (USAN/INN).
KEGG drug D12500
Also called: Etranacogene dezaparvovec-drlb; Hemgenix (TN)

## Classification
  Anatomical Therapeutic Chemical (ATC) classification > B BLOOD AND BLOOD FORMING ORGANS > B02 ANTIHEMORRHAGICS > B02B VITAMIN K AND OTHER HEMOSTATICS > B02BD Blood coagulation factors > B02BD16 Etranacogene dezaparvovec
  Drug groups > Blood modifier agent > DG02016  Hemostatics > DG02014  Blood coagulation accelerant > DG02013  Blood coagulation factor
  Target-based classification of drugs > Peptidases and inhibitors > Serine peptidases > Chymotrypsin family > F9
  New drug approvals in the USA [br08319.html] > Cellular and gene therapy products
  New drug approvals in Europe [br08329.html] > European public assessment reports (EPAR) authorised medicine
  New drug approvals in Europe [br08329.html] > Cellular and gene therapy products
  New drug approvals in the USA, Europe and Japan [br08328.html] > Approval dates by FDA, EMA and PMDA

## Comment
  Adeno-associated virus serotype 5 (AAV5) based gene therapy designed to deliver a copy of a gene encoding the Padua variant of human coagulation Factor IX
  ATC code: B02BD16
  Product: D12500<US>

## Cross-references
  CAS: 2156583-26-3
  PubChem: 497620913
